PRC1 (Polycomb Repression Complex 1)
Signalling relations curated in SPIKE. Organism: Homo sapiens.
transcriptional repressors that play essential roles in the maintenance of appropriate gene expression
during development

- Complex with members: PCGF2, CBX2, RING1, BMI1, CBX4, CBX6, CBX7, CBX8, PHC1, PHC2, RNF2, PCGF1
- Upstream: H3 activates (+) PRC1 by physical interaction, acting on CBX7. specific binding of the chromodomain proteins of the PRC1 complex to H3K27me3 [Pasini 2010, PMID 20385584]
- Upstream: H3K27-met activates (+) PRC1 by physical interaction, acting on CBX7 [Pasini 2010, PMID 20385584]